An enzyme class
Reactions measured:
- ADP + myo-Inositol hexakisphosphate <-> ATP + 1D-myo-Inositol 1,3,4,5,6-pentakisphosphate

EC 2.7.1.158, inositol-pentakisphosphate 2-kinase (SABIO-RK enzyme)
Other names: ATP:1D-myo-inositol 1,3,4,5,6-pentakisphosphate 2-phosphotransferase; IP5 2-kinase; Gsl1p; Ipk1p; inositol polyphosphate kinase; inositol 1,3,4,5,6-pentakisphosphate 2-kinase; Ins(1,3,4,5,6)P5 2-kinase
Class: Transferases > Transferring phosphorous-containing groups > Phosphotransferases with an alcohol group as acceptor